# BRMS1-mSin3A corepressor complex

Organism: Homo sapiens
Source: CORUM
Cell line: C8161.9 cells, MDA-MB-231 human breast carcinoma cells
Purification: anti tag coimmunoprecipitation
Reference: PMID 14581478

BRMS1 may participate in transcriptional regulation via interaction with the Sin3-HDAC complex and suggest a novel mechanism by which BRMS1 might suppress cancer metastasis.

Subunits (8):
- RBBP7 (RB binding protein 7, chromatin remodeling factor): Histone-binding protein RBBP7
- SIN3B (SIN3 transcription regulator family member B): Paired amphipathic helix protein Sin3b
- SAP30 (Sin3A associated protein 30): Histone deacetylase complex subunit SAP30
- HDAC2 (histone deacetylase 2): Histone deacetylase 2
- SIN3A (SIN3 transcription regulator family member A): Paired amphipathic helix protein Sin3a
- HDAC1 (histone deacetylase 1): Histone deacetylase 1
- BRMS1 (BRMS1 transcriptional repressor and anoikis regulator): Breast cancer metastasis-suppressor 1
- RBBP4 (RB binding protein 4, chromatin remodeling factor): Histone-binding protein RBBP4

Synonyms: BRMS1-SIN3-HDAC complex
Functions: histone deacetylase activity; nucleus; DNA topological change; protein deacetylation; negative regulation of DNA-templated transcription; chromosome organization
